# VSTM1
Organism: Homo sapiens
Identifier: Q6UX27
Protein name: V-set and transmembrane domain-containing protein 1

Regulation collected from pathway and interaction resources:
AR (Androgen receptor) regulates transcription of VSTM1 [HTRIdb; PMID 20610535]

Intercellular roles and location: cell surface, ecm, intracellular, ligand, plasma membrane transmembrane, receptor, secreted, transmembrane, transmembrane predicted